Organism: Pseudomonas aeruginosa PAO1
Location: Cytoplasmic Membrane
General function: transport

Protein: probable permease of ABC transporter (PA3448); also called ygaM